Module: Acarbose biosynthesis, sedoheptulopyranose-7P => acarbose
KEGG module M00814
Class: Pathway modules > Biosynthesis of other secondary metabolites > Biosynthesis of other bacterial compounds

Reaction steps
1) alpha-D-Sedoheptulopyranose 7-phosphate => 2-epi-5-epi-Valiolone. alpha-D-Sedoheptulopyranose 7-phosphate <=> 2-epi-5-epi-Valiolone + Orthophosphate (R10937, EC 4.2.3.152); catalysed by 2-epi-5-epi-valiolone synthase (acbC, salQ, K19969).
2) 2-epi-5-epi-Valiolone => 2-epi-5-epi-Valiolone 7-phosphate. ATP + 2-epi-5-epi-Valiolone <=> ADP + 2-epi-5-epi-Valiolone 7-phosphate (R11185, EC 2.7.1.188); catalysed by 2-epi-5-epi-valiolone 7-kinase (acbM, K19979).
3) 2-epi-5-epi-Valiolone 7-phosphate => 5-epi-Valiolone 7-phosphate. 2-epi-5-epi-Valiolone 7-phosphate <=> 5-epi-Valiolone 7-phosphate (R11081, EC 5.1.3.35); catalysed by 2-epi-5-epi-valiolone 7-phosphate 2-epimerase (acbO, K19974).
4) 5-epi-Valiolone 7-phosphate => 5-epi-Valiolol 7-phosphate. 5-epi-Valiolone 7-phosphate + NADH + H+ <=> 5-epi-Valiolol 7-phosphate + NAD+ (R11243, EC 1.1.1.-); catalysed by 2-epi-valiolone-7-phosphate 1-reductase (acbL, K20424).
5) 5-epi-Valiolol 7-phosphate => 1-epi-Valienol 7-phosphate. 5-epi-Valiolol 7-phosphate <=> 1-epi-Valienol 7-phosphate (R11244); catalysed by cyclitol oxidoreductase (acbN, K20425).
6) 1-epi-Valienol 7-phosphate => 1,7-Diphospho-1-epi-valienol. 1-epi-Valienol 7-phosphate <=> 1,7-Diphospho-1-epi-valienol (R11245); catalysed by 1-epi-valienol-7-phosphate kinase (acbU, K20426).
7) 1,7-Diphospho-1-epi-valienol => NDP-1-epi-valienol 7-phosphate. 1,7-Diphospho-1-epi-valienol + Nucleoside triphosphate <=> NDP-1-epi-valienol 7-phosphate + Diphosphate (R11246, EC 2.7.7.91); catalysed by valienol-1-phosphate guanylyltransferase (acbR, vldB, K20427).
8) dTDP-4-amino-4,6-dideoxy-D-glucose + NDP-1-epi-valienol 7-phosphate => dTDP-acarviose-7-phosphate. NDP-1-epi-valienol 7-phosphate + dTDP-4-amino-4,6-dideoxy-D-glucose <=> dTDP-acarviose-7-phosphate (R11247, EC 2.4.-.-); catalysed by glycosyltransferase AcbS (acbS, K20430).
9) dTDP-acarviose-7-phosphate => Acarbose 7IV-phosphate. dTDP-acarviose-7-phosphate <=> Acarbose 7IV-phosphate (R11248).
10) Acarbose 7IV-phosphate => Acarbose. Acarbose 7IV-phosphate <=> Acarbose (R11305).

Required orthologs, block by block
1) 2-epi-5-epi-valiolone synthase (acbC, salQ, K19969)
2) 2-epi-5-epi-valiolone 7-kinase (acbM, K19979)
3) 2-epi-5-epi-valiolone 7-phosphate 2-epimerase (acbO, K19974)
4) 2-epi-valiolone-7-phosphate 1-reductase (acbL, K20424)
5) cyclitol oxidoreductase (acbN, K20425)
6) 1-epi-valienol-7-phosphate kinase (acbU, K20426)
7) valienol-1-phosphate guanylyltransferase (acbR, vldB, K20427)
8) glycosyltransferase AcbS (acbS, K20430)
9) a step with no known enzyme
10) a step with no known enzyme

Logical definition
K19969 K19979 K19974 K20424 K20425 K20426 K20427 K20430 -- --

Pathways
  Acarbose and validamycin biosynthesis (map00525)
  Metabolic pathways (map01100)
  Biosynthesis of secondary metabolites (map01110)

References
  Wendler S et al. The cytosolic and extracellular proteomes of Actinoplanes sp. SE50/110 led to the identification of gene products involved in acarbose metabolism. J Biotechnol 167:178-89 (2013) doi:10.1016/j.jbiotec.2012.08.011
  Rockser Y and Wehmeier UF. The gac-gene cluster for the production of acarbose from Streptomyces glaucescens GLA.O: identification, isolation and characterization. J Biotechnol 140:114-23 (2009) doi:10.1016/j.jbiotec.2008.10.016
